# Delafloxacin
KEGG drug group DG01215

Class
* Antibacterial
* DG01550  Quinolone
* DG01549  Fluoroquinolone

Members
* D09330  Delafloxacin (USAN)
* D09331  Delafloxacin meglumine (USAN)  <US>

Comment
* ATC code: J01MA23
